Candidate Homo sapiens genes, from OCR of the figure and alias matching: FOXA2, NTN1, FOXH1, NODAL

Caption: Summary of proposed role for Foxa2, Nodal and Hh signalling pathways in ventral CNS development. The model is based upon data in this paper and in other papers cited in the text. Nodal signalling induces MFP through Madh/Smad and FoxH1/Fast/Sur transcription factors. This occurs in the absence of Foxa2 function, implicating other factors downstream of Nodal in the earliest induction of floorplate identity. Nodal signalling induces foxa2 expression in MFP and Foxa2 function is required for differentiation of these cells. Hh genes are among those requiring Foxa2 function for maintained expression. However, as Hh genes are initially expressed in mol-/- embryos, we suggest that other transcription factors, including Madh2/FoxH1, contribute to the presence of Hh proteins in the ventral neural tube. The only known role for Hh proteins in the MFP is to maintain expression of differentiation markers. Hh signals working through Gli proteins induce foxa2 expression in the LFP. Foxa2 activity is required for proper formation of the LFP and this is likely to be due both to non-autonomous roles (e.g. regulation of Hh production in the MFP), and activity within the LFP itself. Hh activity also spreads further to induce and pattern adjacent ventral CNS cell types, including cranial motoneurones and serotonergic raphé neurones. In the absence of Foxa2 function, Hh activity leads to ectopic dorsal expression of several Hh pathway target genes. This implies that Foxa2 may also negatively regulate the dorsal spread of Hh activity within the ventral CNS.
Paper: Monorail/Foxa2 regulates floorplate differentiation and specification of oligodendrocytes, serotonergic raphé neurones and cranial motoneurones. Will H. Norton, et al. Development. ;132(4):645-658. PMC2790417, Fig. 10
Pathway figure: Summary of proposed role for Foxa2, Nodal and Hh signalling pathways in ventral CNS development
